MNXR186955: reaction in the MetaNetX namespace

Reaction: dimethylallyl diphosphate + 2 Oxidized-ferredoxins + H2O = (2E)-4-hydroxy-3-methylbut-2-enyl diphosphate + 2 H(+) + 2 Reduced-ferredoxins
Mass and charge balanced.
Compounds:
- dimethylallyl diphosphate (MNXM132; chebi:57623), C5H9O7P2, charge -3, SMILES CC(C)=CCOP(=O)([O-])OP(=O)([O-])[O-]
- Oxidized-ferredoxins (MNXM588581; seedM:cpd27757), Fe2S2*8, charge 6, SMILES [*][*][Fe+3]1([*][*])S[Fe+3]([*][*])([*][*])S1
- H2O (WATER; mnx:WATER), H2O, charge 0, SMILES [H]O[H]
- (2E)-4-hydroxy-3-methylbut-2-enyl diphosphate (MNXM1370498; chebi:128753), C5H9O8P2, charge -3, SMILES C/C(=C\COP(=O)([O-])OP(=O)([O-])[O-])CO
- H(+) (MNXM1; mnx:PROTON), H, charge 1, SMILES [H+]
- Reduced-ferredoxins (MNXM681091; seedM:cpd28082), Fe2S2*8, charge 5, SMILES [*][*][Fe+2]1([*][*])S[Fe+3]([*][*])([*][*])S1

The same reaction in each source database:
- ModelSEED rxn46587: H2O + DMAPP + 2 Oxidized-ferredoxins = 2 H+ + 1-Hydroxy-2-methyl-2-butenyl 4-diphosphate + 2 Reduced-ferredoxins
